NADPH dehydrogenase (quinone)
EC 1.6.5.10
Class: Oxidoreductases > Acting on NADH or NADPH > With a quinone or similar compound as acceptor
Systematic name: NADPH:(quinone-acceptor) oxidoreductase
Also called: reduced nicotinamide adenine dinucleotide phosphate (quinone) dehydrogenase; NADPH oxidase; NADPH2 dehydrogenase (quinone)

Reaction:
* NADPH + H+ + a quinone = NADP+ + a quinol

Reactions in KEGG:
* NADPH + H+ + Quinone <=> NADP+ + Hydroquinone (R07359)

Substrates:
* NADPH; H+; quinone

Products:
* NADP+; quinol

Comment:
* A flavoprotein [1, 2]. The enzyme from Escherichia coli is specific for NADPH and is most active with quinone derivatives and ferricyanide as electron acceptors [3]. Menaquinone can act as acceptor. The enzyme from hog liver is inhibited by dicoumarol and folic acid derivatives but not by 2,4-dinitrophenol [1].

Orthologs:
* NADPH dehydrogenase (quinone) (mdaB, K03923): E. coli mdaB

History:
* EC 1.6.5.10 created 1972 as EC 1.6.99.6, transferred 2011 to EC 1.6.5.10

References:
* Koli AK et al. Purification and properties of three separate menadione reductases from hog liver. J Biol Chem 244:621-9 (1969) PMID:4388793
* Hayashi M et al. Characterization of FMN-dependent NADH-quinone reductase induced by menadione in  Escherichia coli. Biochim Biophys Acta 1035:230-6 (1990) PMID:2118386
* Hayashi M et al. NADPH-specific quinone reductase is induced by 2-methylene-4-butyrolactone in Escherichia coli. Biochim Biophys Acta 1273:165-70 (1996) PMID:8611590
